Liver X Receptor (LXR) pathway as the result of the integration between transcriptomic and metabolomic data
Histone variant macroH2A1 rewires carbohydrate and lipid metabolism of hepatocellular carcinoma cells towards cancer stem cells. Oriana Lo Re, et al. Epigenetics. 2018;13(8):829-845. PMC6224214, F8

The Liver X Receptor (LXR) pathway as the result of the integration between transcriptomic and metabolomic data. The scheme was generated using the Ingenuity Pathway Analysis (IPA) software. Upregulated and downregulated molecules detected by RNA-Seq are shown in red and green, respectively. Functionally activated or inhibited molecules are shown in orange or blue, respectively, together with their interactions (arrows).

Automatic matches of the figure's words to Homo sapiens gene names (unchecked): CETP, HADH, HMGCR, APOA4
